Organism: Homo sapiens

Receptors in cell-cell communication lists:
PPARA (Peroxisome proliferator-activated receptor alpha): listed by CellChatDB v2; DHEAS signalling; non-protein signaling
PPARD (Peroxisome proliferator-activated receptor delta): listed by CellChatDB v2; DHEAS signalling; non-protein signaling
PPARG (Peroxisome proliferator-activated receptor gamma): listed by CellChatDB v2; DHEAS signalling; non-protein signaling

Ligand: DHEAS (made or released through SULT1E1)